OR2S2: pathway-derived functional interactions
Reactome functional interaction network. Organism: Homo sapiens.

OR2S2 is functionally linked, without direction, to [same complex, shared input] GNAL, GNB1, GNG13.